AMP biosynthesis via de novo pathway in Teredinibacter turnerae (strain ATCC 39867 / T7901)

Class: Purine metabolism

Sub-pathway: AMP from IMP
Step 1 of 2: Adenylosuccinate synthetase, gene purA (TERTU_3551), UniProt C5BRH0, EC 6.3.4.4
  IMP + L-aspartate + GTP = N(6)-(1,2-dicarboxyethyl)-AMP + GDP + phosphate + 2 H(+) [RHEA:15753]
  Cofactors: Mg(2+)
  Location: Cytoplasm
  Function: Plays an important role in the de novo pathway of purine nucleotide biosynthesis. Catalyzes the first committed step in the biosynthesis of AMP from IMP.
  Evidence for the pathway: by sequence model
